Quercetin
Carassius auratus, Comparative Toxicogenomics Database, MeSH D011794

Interactions in context:
- Quercetin inhibits the reaction [cyanoginosin LR results in increased expression of BAX protein] (PMID 24594009)
- Quercetin inhibits the reaction [cyanoginosin LR results in decreased expression of BCL2 protein] (PMID 24594009)
- Quercetin inhibits the reaction [cyanoginosin LR results in increased expression of CASP3 protein] (PMID 24594009)
- Quercetin inhibits the reaction [cyanoginosin LR results in decreased activity of CAT protein] (PMID 24594009)

Effects on cell and tissue processes:
- Quercetin inhibits the reaction [cyanoginosin LR results in increased apoptotic process], in Lymphocytes, Cells, Cultured (PMID 24594009)
- Quercetin inhibits the reaction [cyanoginosin LR results in decreased glutathione biosynthetic process], in Lymphocytes, Cells, Cultured (PMID 24594009)
- Quercetin inhibits the reaction [cyanoginosin LR results in increased reactive oxygen species biosynthetic process], in Lymphocytes, Cells, Cultured (PMID 24594009)
- Quercetin inhibits the reaction [cyanoginosin LR affects regulation of mitochondrial membrane potential], in Lymphocytes, Cells, Cultured (PMID 24594009)
